An enzyme

## Reaction
* S-adenosyl-L-methionine + a 5'-(N7-methyl 5'-triphosphoguanosine)-(2'-O-methyl-ribonucleotide)-(ribonucleotide)-[mRNA] = S-adenosyl-L-homocysteine + a 5'-(N7-methyl 5'-triphosphoguanosine)-(2'-O-methyl-ribonucleotide)-(2'-O-methyl-ribonucleotide)-[mRNA]

## Reactions in KEGG
* S-Adenosyl-L-methionine + m7G(5')pppRm-mRNA <=> S-Adenosyl-L-homocysteine + 5'-(N7-Methyl 5'-triphosphoguanosine)-(2'-O-methyl-purine-ribonucleotide)-(2'-O-methyl-ribonucleotide)-[mRNA] (R10812)

## Substrates
* S-adenosyl-L-methionine; 5'-(N7-methyl 5'-triphosphoguanosine)-(2'-O-methyl-ribonucleotide)-(ribonucleotide)-[mRNA]

## Products
* S-adenosyl-L-homocysteine; 5'-(N7-methyl 5'-triphosphoguanosine)-(2'-O-methyl-ribonucleotide)-(2'-O-methyl-ribonucleotide)-[mRNA]

The enzyme described above: methyltransferase cap2
EC 2.1.1.296
Class: Transferases > Transferring one-carbon groups > Methyltransferases
Systematic name: S-adenosyl-L-methionine:5'-(N7-methyl 5'-triphosphoguanosine)-(2'-O-methyl-ribonucleotide)-ribonucleotide-[mRNA] 2'-O-methyltransferase
Also called: CMTR2 (gene name); MTR2; cap2-MTase; mRNA (nucleoside-2'-O)-methyltransferase (ambiguous)

## Comment
* The enzyme, found in higher eukaryotes including insects and vertebrates, and their viruses, methylates the ribose of the ribonucleotide at the second transcribed position of mRNAs and snRNAs. This methylation event is known as cap2. The human enzyme can also methylate mRNA molecules where the upstream ribonucleotide is not methylated (see EC 2.1.1.57, methyltransferase cap1), but with lower efficiency [2].

## Orthologs
* cap2 methyltransferase (MTR2, MT48, K18776)
* cap2 methyltransferase (CMTR2, FTSJD1, K14590): human CMTR2

## History
* EC 2.1.1.296 created 2014, modified 2021

## References
* Arhin GK et al. 2'-O-methylation of position 2 of the trypanosome spliced leader cap 4 is mediated by a 48 kDa protein related to vaccinia virus VP39. Mol Biochem Parasitol 147:137-9 (2006) PMID:16516986
* Werner M et al. 2'-O-ribose methylation of cap2 in human: function and evolution in a horizontally mobile family. Nucleic Acids Res 39:4756-68 (2011) PMID:21310715
